MetJ regulon
Vibrio angustum S14, RegPrecise 3

Biological process: Methionine metabolism; Methionine biosynthesis
Effector: S-adenosylmethionine
Regulator family: MetJ
Regulator locus tag: VAS14_21447
Regulog: MetJ - Vibrionales
Regulator type: Transcription factor
Regulation mode: repressor
Size: 18 genes in 12 operons
Method: comparative genomics reconstruction; positions are relative to the first gene's start codon

Regulated operons:
- metN-metI-metQ. Sites: AGCCATTT-(0)-GGACGTCT at -172 (score 7); GGACGTCT-(0)-AGCCGTAA at -164 (score 5.8); AGCCGTAA-(0)-AAATAGCT at -156 (score 5.4). Genes: metN (VAS14_21086): Methionine ABC transporter ATP-binding protein; metI (VAS14_21081): Methionine ABC transporter permease protein; metQ (VAS14_21076): Methionine ABC transporter substrate-binding protein.
- metB-metL. Sites: AGACATAT-(0)-AGACGTCC at -105 (score 7.5); AGACGTCC-(0)-AGATGTGT at -97 (score 6.9); AGATGTGT-(0)-TGACGTCT at -89 (score 6.7). Genes: metB (VAS14_21442): Cystathionine gamma-synthase (EC 2.5.1.48); metL (VAS14_21437): Aspartokinase (EC 2.7.2.4) / Homoserine dehydrogenase (EC 1.1.1.3).
- metH. Site: GGATGTAG-(0)-TGACGTGT at -12 (score 5.2). Genes: metH (VAS14_19426): 5-methyltetrahydrofolate--homocysteine methyltransferase (EC 2.1.1.13).
- metJ. Sites: AGACGTCA-(0)-ACACATCT at -231 (score 5.7); ACACATCT-(0)-GGACGTCT at -223 (score 7); GGACGTCT-(0)-ATATGTCT at -215 (score 7.2). Genes: metJ (VAS14_21447): S-adenosylmethionine-responsive transcriptional repressor MetJ.
- mtsA-mtsB-mtsC. Site: AGACGTCT-(0)-AGATGTAA at -303 (score 7). Genes: mtsA (VAS14_04448): Substrate-specific component MtsA of methionine-regulated ECF transporter; mtsB (VAS14_04453): Duplicated ATPase component MtsB of energizing module of methionine-regulated ECF transporter; mtsC (VAS14_04458): Transmembrane component MtsC of energizing module of methionine-regulated ECF transporter.
- csd. Site: ATACATCA-(0)-AGATGGCT at -217 (score 6). Genes: csd (VAS14_13649): Cysteine desulfurase (EC 2.8.1.7).
- metT. Sites: AGATGTTT-(0)-AGACGTCT at -86 (score 7.7); AGACGTCT-(0)-AGATGTTG at -78 (score 7.5). Genes: metT (VAS14_16434): Methionine transporter MetT, NhaC antiporter family.
- metK. Site: AGACGTCT-(0)-AGACGGAA at -107 (score 6.7). Genes: metK (VAS14_20221): S-adenosylmethionine synthetase (EC 2.5.1.6).
- mmuM. Site: AGCAGTAT-(0)-GGATGTCT at -18 (score 6.9). Genes: mmuM (VAS14_13164): Homocysteine S-methyltransferase (EC 2.1.1.10).
- metR. Sites: AGACGTTT-(0)-AGCCATCT at -87 (score 6.2); AGCCATCT-(0)-AGATGTTT at -79 (score 7.4). Genes: metR (VAS14_04738): Homocysteine-responsive transcriptional regulator of methionine metabolism, LysR family.
- metA. Sites: GGAAGTTT-(0)-AGACGGCT at -47 (score 6.7); AGACGGCT-(0)-AAACATCT at -39 (score 6.2). Genes: metA (VAS14_19416): Homoserine O-succinyltransferase (EC 2.3.1.46).
- metE-metE. Sites: AAACATCT-(0)-AGATGGCT at -171 (score 7); AGATGGCT-(0)-AAACGTCT at -163 (score 6.6). Genes: metE (VAS14_04733): 5-methyltetrahydropteroyltriglutamate--homocysteine methyltransferase (EC 2.1.1.14); metE (VAS14_04728): 5-methyltetrahydropteroyltriglutamate--homocysteine methyltransferase (EC 2.1.1.14).
